heme oxygenase (biliverdin-producing, ferredoxin)
EC 1.14.15.20
Class: Oxidoreductases > Acting on paired donors, with incorporation or reduction of molecular oxygen > With reduced iron-sulfur protein as one donor, and incorporation of one atom of oxygen into the other donor
Systematic name: protoheme,reduced ferredoxin:oxygen oxidoreductase (alpha-methene-oxidizing, hydroxylating)
Also called: HO1 (gene name); HY1 (gene name); HO3 (gene name); HO4 (gene name); pbsA1 (gene name)

[Reaction]
* protoheme + 6 reduced ferredoxin [iron-sulfur] cluster + 3 O2 + 6 H+ = biliverdin + Fe2+ + CO + 6 oxidized ferredoxin [iron-sulfur] cluster + 3 H2O

[Reactions in KEGG]
* Heme + 6 Reduced ferredoxin + 3 Oxygen + 6 H+ <=> Biliverdin + Fe2+ + CO + 6 Oxidized ferredoxin + 3 H2O (R11579)

[Substrates]
* protoheme; reduced ferredoxin [iron-sulfur] cluster; O2; H+

[Products]
* biliverdin; Fe2+; CO; oxidized ferredoxin [iron-sulfur] cluster; H2O

[Pathways]
* Porphyrin metabolism (map00860)
* Metabolic pathways (map01100)
* Biosynthesis of secondary metabolites (map01110)

[Comment]
* The enzyme, found in plants, algae, and cyanobacteria, participates in the biosynthesis of phytochromobilin and phytobilins. The terminal oxygen atoms that are incorporated into the carbonyl groups of pyrrole rings A and B of biliverdin are derived from two separate oxygen molecules. The third oxygen molecule provides the oxygen atom that converts the alpha-carbon to CO. Unlike this enzyme, which uses ferredoxin as its electron donor, the electron source for the related mammalian enzyme (EC 1.14.14.18) is EC 1.6.2.4, NADPH---hemoprotein reductase.

[Orthologs]
* heme oxygenase (biliverdin-producing, ferredoxin) (HO, pbsA1, K21480): Arabidopsis HO4, HO3, TED4

[History]
* EC 1.14.15.20 created 2016

[References]
* Montgomery BL and Lagarias JC. Phytochrome ancestry: sensors of bilins and light. Trends Plant Sci 7:357-66 (2002) PMID:12167331
* Sugishima M et al. Crystal structure of heme oxygenase-1 from cyanobacterium Synechocystis sp. PCC 6803 in complex with heme. Eur J Biochem 271:4517-25 (2004) PMID:15560792
* Dammeyer T and Frankenberg-Dinkel N. Function and distribution of bilin biosynthesis enzymes in photosynthetic organisms. Photochem Photobiol Sci 7:1121-30 (2008) PMID:18846276
